Target: PRKACA
Organism: Homo sapiens
Identifier: P17612
Protein name: cAMP-dependent protein kinase catalytic subunit alpha

Regulation collected from pathway and interaction resources:
- PRKAR1A (cAMP-dependent protein kinase type I-alpha regulatory subunit) inhibits PRKACA [DIP, HINT, HPRD, HuRI, IntAct, KEGG-MEDICUS, SIGNOR, SPIKE, Wang; PMID 24700472, 24855271, 15655353, 16376338, 17353931, 21614075, 24605759, 25477193, 32707033, 33961781, 35271311, 11834733, 9405392, 32296183, 26687711, 17145710]
- PRKACA (cAMP-dependent protein kinase catalytic subunit alpha) acts on PRKACA [HINT, Kinexus, NetPath, iPTMnet, phosphoELM; PMID 16945434, 20481595, 20732331, 22504716, 25605907, 27389935, 33370777, 35839742, 12124936, 12372837, 15533936, 8395513, 9707564, 15637292, 8706898]
- PDPK1 (3-phosphoinositide-dependent protein kinase 1) activates PRKACA [Adhesome, ELM, HPRD, KEGG, Lit-BM-17, PhosphoPoint, PhosphoSite, dbPTM, iPTMnet; PMID 10698939, 15481030, 16026785, 22154087, 22493239, 8706898, 12372837, 16765046, 17192257, 20137943, 20481595, 20732331, 21774789, 9707564]
- PKIA (cAMP-dependent protein kinase inhibitor alpha) inhibits PRKACA [BioGRID, CA1, Cui2007, HINT, HPRD, KEGG, Wang; PMID 8027074, 1770951, 20137943, 20481595, 21774789, 22213702, 22869112, 25605907, 26578105, 32707033, 35271311, 7905001]
- PRKAR2B (cAMP-dependent protein kinase type II-beta regulatory subunit) inhibits PRKACA [BioGRID, DIP, HINT, HuRI, IntAct, KEGG-MEDICUS, SIGNOR, Wang; PMID 21795691, 17148597, 24605759, 25477193, 26496610, 31189917, 32707033, 33961781, 35271311, 27107012, 32296183, 26687711]
- SMO (Protein smoothened) activates (majority of sources) or inhibits PRKACA [ACSN, KEGG, SignaLink3; PMID 17641202, 17688959, 18820483, 18997815, 19549984, 19592253, 20016067, 20643644, 20956384, 21209912, 14611647, 23331499]
- AKT1 (RAC-alpha serine/threonine-protein kinase) activates PRKACA [ACSN, PhosphoNetworks, SignaLink3, Wang; PMID 16537363, 17052453, 17680028, 17688959, 19575820, 20016067, 20214616, 20398329, 23331499]
- AKT3 (RAC-gamma serine/threonine-protein kinase) activates PRKACA [ACSN, Wang; PMID 16537363, 17052453, 17680028, 17688959, 19575820, 20016067, 20214616, 20398329]
- AKAP5 (A-kinase anchor protein 5) activates PRKACA [CA1, Cui2007, HINT, SIGNOR, Wang; PMID 1512224, 8599116, 26496610, 32707033, 35271311, 10939335]
- PRKAR1B (cAMP-dependent protein kinase type I-beta regulatory subunit) inhibits PRKACA [HINT, HuRI, IntAct, KEGG-MEDICUS, SIGNOR, Wang; PMID 24605759, 32707033, 33961781, 35271311, 32296183, 26687711]
- PRKAR2A (cAMP-dependent protein kinase type II-alpha regulatory subunit) inhibits PRKACA [BioGRID, HINT, KEGG-MEDICUS, SIGNOR; PMID 36827795, 24605759, 32707033, 35271311, 36890145, 26687711]
- VASP (Vasodilator-stimulated phosphoprotein) activates PRKACA [Adhesome, HPRD, SIGNOR; PMID 10851246, 10922374, 8182057, 8836115, 12576312, 16197368]
- PDE4D (3',5'-cyclic-AMP phosphodiesterase 4D) activates PRKACA [Adhesome, BioGRID, HINT, HPRD; PMID 15082510, 20664520, 8663227, 9639573, 20196770]
- PDK1 ([Pyruvate dehydrogenase (acetyl-transferring)] kinase isozyme 1, mitochondrial) activates PRKACA [KEGG, Kinexus, phosphoELM; PMID 12372837, 15533936, 18691976, 8395513, 9707564]
- AKAP1 (A-kinase anchor protein 1, mitochondrial) activates PRKACA [HINT, Wang; PMID 26496610, 32707033, 33961781, 35271311]
- CAMP (Cathelicidin antimicrobial peptide) activates PRKACA [Cui2007, TCRcuration, Wang; PMID 15539636, 16460834, 23109003, 7935349]
- SRC (Proto-oncogene tyrosine-protein kinase Src) activates PRKACA [Adhesome, HPRD; PMID 11804588, 15546918, 2474754]
- CSK (Tyrosine-protein kinase CSK) activates PRKACA [Adhesome, HPRD, PhosphoNetworks, Wang; PMID 11181701, 9224730]
- FLNA (Filamin-A) activates PRKACA [Adhesome; PMID 15228085, 207708]
- RHOA (Transforming protein RhoA) activates PRKACA [Adhesome, HPRD; PMID 12654918, 8599934]
- ADCY5 (Adenylate cyclase type 5) activates PRKACA [HPRD, KEGG, Wang; PMID 7759492]
- AKAP12 (A-kinase anchor protein 12) activates PRKACA [SIGNOR; PMID 14657015]
- AKAP8 (A-kinase anchor protein 8) activates PRKACA [SIGNOR; PMID 19531803]
- AURKA (Aurora kinase A) acts on PRKACA [HPRD, PhosphoPoint; PMID 11039908]
- CAPN1 (Calpain-1 catalytic subunit) activates PRKACA [Adhesome; PMID 11909964]
- CXCL1 (Growth-regulated alpha protein) inhibits PRKACA [SIGNOR; PMID 17251915]
- FYN (Tyrosine-protein kinase Fyn) activates PRKACA [PhosphoSite, SIGNOR, Wang; PMID 30274258]
- GNG12 (Guanine nucleotide-binding protein G(I)/G(S)/G(O) subunit gamma-12) inhibits PRKACA [SIGNOR; PMID 17251915]
- GRK2 (G protein-coupled receptor kinase 2) acts on PRKACA [HPRD, PhosphoPoint; PMID 11278469]
- ITGA4 (Integrin alpha-4) activates PRKACA [Adhesome, HPRD, Wang; PMID 11533025]
- ITGB1 (Integrin beta-1) activates PRKACA [Adhesome, KEGG, Wang; PMID 12050191]
- LASP1 (LIM and SH3 domain protein 1) activates PRKACA [Adhesome; PMID 15465019]
- MAPK1 (Mitogen-activated protein kinase 1) activates PRKACA [Adhesome, KEGG; PMID 10592173]
- MAPK12 (Mitogen-activated protein kinase 12) inhibits (majority of sources) or activates PRKACA [ACSN, Wang; PMID 15649893]
- MAPK13 (Mitogen-activated protein kinase 13) inhibits (majority of sources) or activates PRKACA [ACSN, Wang; PMID 15649893]
- MAPK14 (Mitogen-activated protein kinase 14) inhibits PRKACA [ACSN, SPIKE; PMID 15649893]
- PAK1 (Serine/threonine-protein kinase PAK 1) activates PRKACA [Adhesome, PhosphoNetworks, Wang; PMID 10980699]
- PDE2A (cGMP-dependent 3',5'-cyclic phosphodiesterase) inhibits PRKACA [SIGNOR; PMID 36476859]
- PLCG1 (1-phosphatidylinositol 4,5-bisphosphate phosphodiesterase gamma-1) activates or inhibits PRKACA [Adhesome, KEGG; PMID 2479646]
- PPP1R1B (Protein phosphatase 1 regulatory subunit 1B) inhibits PRKACA [HPRD, KEGG, Wang; PMID 10604473]
- PPP2CA (Serine/threonine-protein phosphatase 2A catalytic subunit alpha isoform) inhibits PRKACA [DEPOD, KEGG; PMID 8550570]
- PPP2CB (Serine/threonine-protein phosphatase 2A catalytic subunit beta isoform) acts on PRKACA [DEPOD; PMID 8550570]
- PTPN12 (Tyrosine-protein phosphatase non-receptor type 12) activates PRKACA [Adhesome, HPRD; PMID 7520867]
- Signalling regulators without a cited paper, each activates PRKACA: ADCY1 [KEGG, Wang]; ADCY2, ADCY3, ADCY4, ADCY6, ADCY7, ADCY8, ADCY9, BTK, CDK9, CDKL5, CSF2, DDR1, DMPK, DYRK4, ERBB2, ERBB3, FN1, IL3, JAK2, KDR, MAPK7, MAPKAPK5, MARK3, MET, NF1, NRG1, PLK1, PTGDR, PTGIR, RPS6KB2, SDC2, SRPK1, VEGFA [Wang]; AURKB, CAMK2B, CAMK2D, CAMK2G, CAMKK2, CLK2, DYRK1B, HIPK1, HIPK4, ILK, KSR2, NLK, NUAK1, PRKAA1, PRKAA2, PXK, RPS6KA5, RPS6KB1, SGK2, SRPK2, STK16, TESK2, ZAP70 [PhosphoNetworks, Wang]; EPHB2, ITGA2, LINC01587, LYN, MTOR, PDPK2P, SDC4, UQCC6 [KEGG]
- Signalling regulators without a cited paper, each inhibits PRKACA: RAB13 [KEGG]
- Phosphorylation at Tyr70 by FYN [PhosphoSite, SIGNOR; PMID 30274258]
- Phosphorylation at Thr198 by PDPK1 [PhosphoSite, dbPTM; PMID 12372837, 16765046, 17192257, 20137943, 20481595, 20732331, 21774789]; PRKACA [HPRD, KEA, PhosphoSite, phosphoELM; PMID 12372837, 8395513, 9707564]; PDK1 [KEA; PMID 12372837, 8395513, 9707564]
- Phosphorylation at Ser339 by PRKACA [KEA, PhosphoSite; PMID 8395513]
- Binding partners, no direction known: CDK5RAP2 [HINT, Wang; PMID 32707033, 35271311, 35709258]; CLTC [SPIKE; PMID 20936779]; EHMT2 [KEGG]; MAPRE1 [HINT, Wang; PMID 26496610, 35271311]; PKIG [HINT, SPIKE; PMID 17353931, 32707033, 17145710]; PRKACB [HINT, Wang; PMID 32707033, 33961781, 35271311]; RANBP9 [SPIKE; PMID 20936779]

Intercellular roles and location: intracellular, plasma membrane, receptor
SIGNOR pathways: COVID-19 Causal Network; GPCR_CRC; GPCR_HCC; SARS-CoV ATTACHMENT AND ENTRY; Sonic Hedgehog; WNT Signaling
NetPath pathways: Follicle-stimulating hormone (FSH); Gastrin; Hedgehog; Interleukin-3 (IL-3); Thyroid-stimulating hormone (TSH); Wnt
SignaLink pathways: Hedgehog; Innate immune pathways; Receptor tyrosine kinase; T-cell receptor; WNT